Organism: Orientia tsutsugamushi (strain Ikeda) (Rickettsia tsutsugamushi)

Sub-pathway: AMP from ADP
Step 1 of 1: Adenylate kinase, gene adk (OTT_1065), UniProt B3CT26, EC 2.7.4.3
  AMP + ATP = 2 ADP [RHEA:12973]
  Location: Cytoplasm
  Function: Catalyzes the reversible transfer of the terminal phosphate group between ATP and AMP. Plays an important role in cellular energy homeostasis and in adenine nucleotide metabolism.
  Evidence for the pathway: by sequence model

Pathway: AMP biosynthesis via salvage pathway (purine metabolism) in Orientia tsutsugamushi (strain Ikeda) (Rickettsia tsutsugamushi).
